Kinetic measurements of one enzymatic reaction
Armoracia rusticana: peroxidase (EC 1.11.1.7), PRXC1C (P15233), PRXC1B (P15232). Source: Kinetic characterization of phenol and aniline derivates as substrates of peroxidase (PMID 15493874).
  forward direction; pH 7; concentration(unknown compound) 1e-10 to 1e-09 M, rate const. 2170 ± 121 s^-1, rate const. 2.6e+07 ± 2e+06 M^-1 s^-1, rate const. 900 ± 110 s^-1, kcat 650 ± 50 s^-1, Km(Tetramethylphenylenediamine) 2.5e-05 ± 3e-06 M, Km(H2O2) 3.8e-05 ± 4e-06 M, rate const. 1.7e+07 ± 1.4e+06 M^-1 s^-1

Reaction: H2O2 + Tetramethylphenylenediamine <-> 2 H2O + Oxidized donor (SABIO-RK)